Ortholog: microRNA 181d
KEGG ortholog K17028
Symbol: MIR181D

## Pathways
MicroRNAs in cancer (map05206)

## Functional classification
KEGG Orthology (KO) > Brite Hierarchies > RNA family > Non-coding RNAs
Non-coding RNAs > Small non-coding RNA > Micro RNA

## Genes in model organisms
Homo sapiens (human): MIR181D
Mus musculus (house mouse): Mir181d
Rattus norvegicus (rat): Mir181d

## References
Ouyang YB et al. miR-181 targets multiple Bcl-2 family members and influences apoptosis and mitochondrial function in astrocytes. Mitochondrion 12:213-9 (2012) doi:10.1016/j.mito.2011.09.001
